Organism: Arabidopsis thaliana

Subunits
Probable low-specificity L-threonine aldolase 1 (THA1, UniProt Q8RXU4), EC 4.1.2.48. Threonine aldolase involved in threonine degradation to glycine. May play a role in the removal of L-allo-threonine.
threonine aldolase 2 (THA2, UniProt Q9FPH3), EC 4.1.2.48. Threonine aldolase involved in threonine degradation to glycine. May play a role in the removal of L-allo-threonine.

Reactions catalysed
Glycine + Acetaldehyde <=> L-Allothreonine

Enzyme or complex: Threonine aldolase complex